Methanogenesis from acetate in Methanosarcina acetivorans (strain ATCC 35395 / DSM 2834 / JCM 12185 / C2A)

Class: One-carbon metabolism

Member: Acetyl-CoA decarbonylase/synthase complex subunit alpha 1, gene cdhA1 (MA_1016), UniProt Q8TRZ4, EC 1.2.7.4
  CO + 2 oxidized [2Fe-2S]-[ferredoxin] + H2O = 2 reduced [2Fe-2S]-[ferredoxin] + CO2 + 2 H(+) [RHEA:21040]
  Cofactors: [4Fe-4S] cluster, [Ni-4Fe-4S] cluster
  Function: Part of the ACDS complex that catalyzes the reversible cleavage of acetyl-CoA, allowing growth on acetate as sole source of carbon and energy. The alpha-epsilon subcomponent functions as a carbon monoxide dehydrogenase.
  Evidence for the pathway: by sequence model
Member: Acetyl-CoA decarbonylase/synthase complex subunit alpha 2, gene cdhA2 (MA_3860), UniProt Q8TJC6, EC 1.2.7.4
  CO + 2 oxidized [2Fe-2S]-[ferredoxin] + H2O = 2 reduced [2Fe-2S]-[ferredoxin] + CO2 + 2 H(+) [RHEA:21040]
  Cofactors: [4Fe-4S] cluster, [Ni-4Fe-4S] cluster
  Function: Part of the ACDS complex that catalyzes the reversible cleavage of acetyl-CoA, allowing growth on acetate as sole source of carbon and energy. The alpha-epsilon subcomponent functions as a carbon monoxide dehydrogenase.
  Evidence for the pathway: by sequence model
Member: Acetyl-CoA decarbonylase/synthase complex subunit alpha 3, gene cdhA3 (MA_4399), UniProt Q8THW2, EC 1.2.7.4
  CO + 2 oxidized [2Fe-2S]-[ferredoxin] + H2O = 2 reduced [2Fe-2S]-[ferredoxin] + CO2 + 2 H(+) [RHEA:21040]
  Cofactors: [4Fe-4S] cluster, [Ni-4Fe-4S] cluster
  Evidence for the pathway: by sequence model
Member: Acetyl-CoA decarbonylase/synthase complex subunit epsilon 1, gene cdhB1 (MA_1015), UniProt Q8TRZ5
  Function: Part of a complex that catalyzes the reversible cleavage of acetyl-CoA, allowing growth on acetate as sole source of carbon and energy. The alpha-epsilon subcomponent functions as a carbon monoxide dehydrogenase. The precise role of the epsilon subunit is unclear; it may have a stabilizing role within the alpha(2)epsilon(2) component and/or be involved in electron transfer to FAD during a potential FAD-mediated CO oxidation.
  Evidence for the pathway: by sequence model
Member: Acetyl-CoA decarbonylase/synthase complex subunit epsilon 2, gene cdhB2 (MA_3861), UniProt Q8TJC5
  Function: Part of a complex that catalyzes the reversible cleavage of acetyl-CoA, allowing growth on acetate as sole source of carbon and energy. The alpha-epsilon subcomponent functions as a carbon monoxide dehydrogenase. The precise role of the epsilon subunit is unclear; it may have a stabilizing role within the alpha(2)epsilon(2) component and/or be involved in electron transfer to FAD during a potential FAD-mediated CO oxidation.
  Evidence for the pathway: by sequence model
Member: Acetyl-CoA decarbonylase/synthase complex subunit beta 1, gene cdhC1 (MA_1014), UniProt Q8TRZ6, EC 2.3.1.169
  Co(I)-[corrinoid Fe-S protein] + acetyl-CoA + H(+) = methyl-Co(III)-[corrinoid Fe-S protein] + CO + CoA [RHEA:45212]
  Cofactors: [Ni-Fe-S] cluster
Member: Acetyl-CoA decarbonylase/synthase complex subunit beta 2, gene cdhC2 (MA_3862), UniProt Q8TJC4, EC 2.3.1.169
  Co(I)-[corrinoid Fe-S protein] + acetyl-CoA + H(+) = methyl-Co(III)-[corrinoid Fe-S protein] + CO + CoA [RHEA:45212]
  Cofactors: [Ni-Fe-S] cluster
Member: Acetyl-CoA decarbonylase/synthase complex subunit delta 1, gene cdhD1 (MA_1012), UniProt Q8TRZ8
  Function: Part of a complex that catalyzes the reversible cleavage of acetyl-CoA, allowing growth on acetate as sole source of carbon and energy. Probably maintains the overall quaternary structure of the ACDS complex (By similarity).
Member: Acetyl-CoA decarbonylase/synthase complex subunit delta 2, gene cdhD2 (MA_3864), UniProt Q8TJC2
  Function: Part of a complex that catalyzes the reversible cleavage of acetyl-CoA, allowing growth on acetate as sole source of carbon and energy. Probably maintains the overall quaternary structure of the ACDS complex (By similarity).
Member: Acetyl-CoA decarbonylase/synthase complex subunit gamma, gene cdhE1 (MA_1011), UniProt Q8TH44, EC 2.1.1.245
  5,6,7,8-tetrahydrosarcinapterin + methyl-Co(III)-[corrinoid Fe-S protein] = 5-methyltetrahydrosarcinapterin + Co(I)-[corrinoid Fe-S protein] + H(+) [RHEA:45196]
  Cofactors: corrinoid, [4Fe-4S] cluster
  Evidence for the pathway: by sequence model
